Equation: 2 cob(II)inamide + reduced [electron-transfer flavoprotein] + 2 ATP + 2 H2O = 2 adenosylcob(III)inamide + oxidized [electron-transfer flavoprotein] + 2 phosphate + 2 diphosphate + 3 H(+)
Left side:
- 2 x cob(II)inamide: CHEBI:141013; formula C48H72CoN11O8, charge 1; SMILES CC1=C2N3[C@H]([C@H](CC(N)=O)[C@@]2(C)CCC(=O)NC[C@@H](C)O)[C@]2(C)[N+]4=C(C(C)=C5[N+]6=C(C=C7[N+](=C1[C@@H](CCC(N)=O)C7(C)C)[Co-2]364)[C@@H](CCC(N)=O)[C@]5(C)CC(N)=O)[C@@H](CCC(N)=O)[C@]2(C)CC(N)=O
- 2 x ATP [ATP(4−)]: CHEBI:30616; formula C10H12N5O13P3, charge -4; SMILES Nc1ncnc2c1ncn2[C@@H]1O[C@H](COP(=O)([O-])OP(=O)([O-])OP(=O)([O-])[O-])[C@@H](O)[C@H]1O
- 2 x H2O [water]: CHEBI:15377; formula H2O, charge 0; SMILES O
- reduced [electron-transfer flavoprotein]: GENERIC:10686; reactive part FADH2 (CHEBI:58307)
Right side:
- 2 x adenosylcob(III)inamide [adenosylcobinamide]: CHEBI:2480; formula C58H84CoN16O11, charge 1; SMILES CC1=C2N3[C@H]([C@H](CC(N)=O)[C@@]2(C)CCC(=O)NC[C@@H](C)O)[C@]2(C)[N+]4=C(C(C)=C5[N+]6=C(C=C7[N+](=C1[C@@H](CCC(N)=O)C7(C)C)[Co-2]364C[C@H]1O[C@@H](n3cnc4c(N)ncnc43)[C@H](O)[C@@H]1O)[C@@H](CCC(N)=O)[C@]5(C)CC(N)=O)[C@@H](CCC(N)=O)[C@]2(C)CC(N)=O
- 2 x phosphate [hydrogenphosphate]: CHEBI:43474; formula HO4P, charge -2; SMILES O=P([O-])([O-])O
- 2 x diphosphate [diphosphate(3−)]: CHEBI:33019; formula HO7P2, charge -3; SMILES O=P([O-])([O-])OP(=O)([O-])O
- oxidized [electron-transfer flavoprotein]: GENERIC:10685; reactive part FAD (CHEBI:57692)
- 3 x H(+) [hydron]: CHEBI:15378; formula H, charge 1; SMILES [H+]
Reaction SMILES (left to right): [H][C@@]12[C@H](CC(N)=O)[C@@](C)(CCC(=O)NC[C@@H](C)O)/C3=C(\C)C4=[N+]5/C(=C\C6=[N+]7/C(=C(C)\C8=[N+](\[C@]1(C)[C@@](C)(CC(N)=O)[C@@H]8CCC(N)=O)[Co-2]57N32)[C@@](C)(CC(N)=O)[C@@H]6CCC(N)=O)C(C)(C)[C@@H]4CCC(N)=O.[H][C@@]12[C@H](CC(N)=O)[C@@](C)(CCC(=O)NC[C@@H](C)O)/C3=C(\C)C4=[N+]5/C(=C\C6=[N+]7/C(=C(C)\C8=[N+](\[C@]1(C)[C@@](C)(CC(N)=O)[C@@H]8CCC(N)=O)[Co-2]57N32)[C@@](C)(CC(N)=O)[C@@H]6CCC(N)=O)C(C)(C)[C@@H]4CCC(N)=O.CC1=CC2=C(C=C1C)N(C[C@H](O)[C@H](O)[C@H](O)COP(=O)([O-])OP(=O)([O-])OC[C@H]1O[C@@H](N3C=NC4=C3N=CN=C4N)[C@H](O)[C@@H]1O)C1=C(N2)C(=O)NC(=O)N1.NC1=NC=NC2=C1N=CN2[C@@H]1O[C@H](COP(=O)([O-])OP(=O)([O-])OP(=O)([O-])[O-])[C@@H](O)[C@H]1O.NC1=NC=NC2=C1N=CN2[C@@H]1O[C@H](COP(=O)([O-])OP(=O)([O-])OP(=O)([O-])[O-])[C@@H](O)[C@H]1O.[H]O[H].[H]O[H]>>[H][C@@]12[C@H](CC(N)=O)[C@@](C)(CCC(=O)NC[C@@H](C)O)/C3=C(\C)C4=[N+]5/C(=C\C6=[N+]7/C(=C(C)\C8=[N+](\[C@]1(C)[C@@](C)(CC(N)=O)[C@@H]8CCC(N)=O)[Co-2]57(C[C@H]1O[C@@H](N5/C=N\C7=C5N=CN=C7N)[C@H](O)[C@@H]1O)N32)[C@@](C)(CC(N)=O)[C@@H]6CCC(N)=O)C(C)(C)[C@@H]4CCC(N)=O.[H][C@@]12[C@H](CC(N)=O)[C@@](C)(CCC(=O)NC[C@@H](C)O)/C3=C(\C)C4=[N+]5/C(=C\C6=[N+]7/C(=C(C)\C8=[N+](\[C@]1(C)[C@@](C)(CC(N)=O)[C@@H]8CCC(N)=O)[Co-2]57(C[C@H]1O[C@@H](N5/C=N\C7=C5N=CN=C7N)[C@H](O)[C@@H]1O)N32)[C@@](C)(CC(N)=O)[C@@H]6CCC(N)=O)C(C)(C)[C@@H]4CCC(N)=O.CC1=CC2=C(C=C1C)N(C[C@H](O)[C@H](O)[C@H](O)COP(=O)([O-])OP(=O)([O-])OC[C@H]1O[C@@H](N3C=NC4=C3N=CN=C4N)[C@H](O)[C@@H]1O)C1=NC(=O)[N-]C(=O)C1=N2.O=P([O-])([O-])O.O=P([O-])([O-])O.O=P([O-])([O-])OP(=O)([O-])O.O=P([O-])([O-])OP(=O)([O-])O.[H+].[H+].[H+]
Status: approved, chemically balanced.

Enzymes curated in Swiss-Prot (3 proteins, 3 organisms):
- Salmonella typhimurium (strain LT2 / SGSC1412 / ATCC 700720): eutT (Q9ZFV4; experimental; PMID:16636051)
- Escherichia coli (strain K12): eutT (P65643; by similarity)
- Escherichia coli O6:H1 (strain CFT073 / ATCC 700928 / UPEC): eutT (P65644; by similarity)

Literature: PMID:16636051

Enzyme classification: EC 2.5.1.154, corrinoid adenosyltransferase EutT
Comment: Multi-step reaction: RHEA:57688 + RHEA:57692 + RHEA:57696 + RHEA:14157
Rhea entry RHEA:66824.
